Wnt signaling pathway, PCP pathway
KEGG network element N02010, Homo sapiens
Type: Reference

## Definition
WNT5/11 -> (FZD3/6+CELSR) -> (DVL+ANKRD6) -> ((DAAM1,RHOA,ROCK),RAC)

## Steps
Step 1: WNT5/11 (WNT5A, WNT5B, WNT11) activates (FZD3/6+CELSR) ((FZD3, FZD6)+(CELSR1, CELSR2, CELSR3)).
Step 2: (FZD3/6+CELSR) activates (DVL+ANKRD6) ((DVL1, DVL2, DVL3)+ANKRD6).
Step 3: (DVL+ANKRD6) activates ((DAAM1,RHOA,ROCK),RAC) (((DAAM1, RHOA, (ROCK1, ROCK2)), (RAC1, RAC2, RAC3))).

## Genes
  WNT5A; Wnt family member 5A (GeneID 7474)
  WNT5B; protein Wnt-5b precursor (GeneID 81029)
  WNT11; protein Wnt-11 precursor (GeneID 7481)
  FZD3; frizzled class receptor 3 (GeneID 7976)
  FZD6; frizzled class receptor 6 (GeneID 8323)
  CELSR1; cadherin EGF LAG seven-pass G-type receptor 1 (GeneID 9620)
  CELSR2; cadherin EGF LAG seven-pass G-type receptor 2 (GeneID 1952)
  CELSR3; cadherin EGF LAG seven-pass G-type receptor 3 (GeneID 1951)
  DVL1; dishevelled segment polarity protein 1 (GeneID 1855)
  DVL2; dishevelled segment polarity protein 2 (GeneID 1856)
  DVL3; dishevelled segment polarity protein 3 (GeneID 1857)
  ANKRD6; ankyrin repeat domain 6 (GeneID 22881)
  DAAM1; dishevelled associated activator of morphogenesis 1 (GeneID 23002)
  RHOA; ras homolog family member A (GeneID 387)
  ROCK1; Rho associated coiled-coil containing protein kinase 1 (GeneID 6093)
  ROCK2; Rho associated coiled-coil containing protein kinase 2 (GeneID 9475)
  RAC1; Rac family small GTPase 1 (GeneID 5879)
  RAC2; Rac family small GTPase 2 (GeneID 5880)
  RAC3; Rac family small GTPase 3 (GeneID 5881)

## Network maps
  WNT signaling (nt06505)
  Cadherin signaling (nt06549)

## Pathways
  Wnt signaling pathway (hsa04310)
  Cadherin signaling (hsa04519)

## References
  Shi DL. Breaking Left-Right Symmetry by the Interplay of Planar Cell Polarity, Calcium Signaling and Cilia. Cells 13:cells13242116 (2024) doi:10.3390/cells13242116
  Bandekar SJ et al. Structural basis for regulation of CELSR1 by a compact module in its extracellular region. Nat Commun 16:3972 (2025) doi:10.1038/s41467-025-59319-8
  Chae WJ and Bothwell ALM. Canonical and Non-Canonical Wnt Signaling in Immune Cells. Trends Immunol 39:830-847 (2018) doi:10.1016/j.it.2018.08.006
  Hayat R et al. Wnt signaling pathway: A comprehensive review. Cell Biol Int 46:863-877 (2022) doi:10.1002/cbin.11797
